DOK1 (docking protein 1, 62kDa (downstream of tyrosine kinase 1))
Signalling relations curated in SPIKE. Organism: Homo sapiens.

Member of: IRS [cytosol] (family)
Upstream: TEC activates (+) DOK1 by phosphorylation [Blume-Jensen 1998, PMID 9651683]
Upstream: FYN activates (+) DOK1 by phosphorylation [Liang 2002, PMID 11825908]
Upstream: LYN activates (+) DOK1 by phosphorylation [Liang 2002, PMID 11825908]
Upstream: IKBKB activates (+) DOK1 by phosphorylation [Lee 2004, PMID 15574499]
Interacts with: FGR [PMID 11071635]; SRC [PMID 11071635]; TEC [PMID 9020138]; ERBB2 [PMID 16273093]; SHC1 [PMID 11071635]; CRKL [PMID 11071635]; PLCG1 [PMID 11071635]; CSK [PMID 9221755]; RASA1 [PMID 10640270]; PTPRC [PMID 19481264]; KIT [PMID 11825908]; INPP5D [PMID 11071635]; NCK2 (IP) [PMID 16713569]; HCK [PMID 11071635]